SynGO synapse annotation of Thy1
Organism: Mus musculus
Type: Gene Ontology causal activity model
Rationale: Figure 7: confocal imaging of THY1 labeled with a fluorescent protein in transgenic mice showed labeling was confined to neurons, and YFP labeled neurons in their entirety, including somata, nuclei, axons, dendrites, and dendritic spines. Note that THY1 fill presynaptic terminals as well, though not highlighted with zoom-in in Figure 7. Figure 1 shows presynaptic THY1 in adult neuromuscular junctions. PMID:15601941 is an example of GFP-THY1 fill of axons and giant mossy fiber boutons.. Experimental description: M&M: Thy1-YFP mice, Feng et al., 2000, PMID:11086982

Annotated activities:
1. activity of Thy1 [PMID 11086982]
   occurs in: presynapse (part of glutamatergic synapse (part of hippocampal formation)) [PMID 11086982]
2. activity of Thy1 [PMID 11086982]
   occurs in: presynapse (part of glutamatergic synapse (part of cerebral cortex)) [PMID 11086982]

Gene products: Thy1